Proposed models of two separable mTORC1 pathways
The tumor suppressor FLCN mediates an alternate mTOR pathway to regulate browning of adipose tissue. Shogo Wada, et al. Genes Dev. 2016 Nov 15;30(22):2551-2564. PMC5159669, Figure 7

Proposed models of two separable mTORC1 pathways. (A) Amino acid sensing in the presence of FLCN leads to activation of RagC/D, leading to recruitment of TFE3 to the Rag complex and subsequent phosphorylation by mTORC1. Phosphorylated TFE3 is bound by 14-3-3 and sequestered in the cytoplasm. In the absence of FLCN, TFE3 translocates to the nucleus and activates PGC-1β > PGC-1α and mitochondrial and brown/beige fat genes. (B) The canonical mTORC1–S6K pathway induced by amino acid or growth factor stimulation does not require FLCN, and this pathway is separable from TFE3 phosphorylation. Growth factors modulate mTORC1 activity via repression of TSC1/2, while β3 adrenergic signaling modulates mTORC1 activity via PKA-mediated phosphorylation of mTOR. The PKA–mTORC1 branch induces the classic thermogenic browning program and also leads to S6K phosphorylation but not cytoplasmic sequestration of TFE3.

Possible Homo sapiens genes, matched automatically to the figure's text: RHEB, TSC1, TSC2, TFE3, FLCN
